# 20alpha-hydroxy-4-pregnen-3-one:NAD+ 20-oxidoreductase
KEGG reaction R02207

## Equation
20alpha-Hydroxy-4-pregnen-3-one + NAD+ <=> Progesterone + NADH + H+

## Compounds
* NAD+ (C00003, C21H28N7O14P2)
* NADH (C00004, C21H29N7O14P2)
* H+ (C00080, H)
* Progesterone (C00410, C21H30O2)
* 20alpha-Hydroxy-4-pregnen-3-one (C04042, C21H32O2)

## Substrate-product pairs
* NAD+ / NADH (RC00001)
* Progesterone / 20alpha-Hydroxy-4-pregnen-3-one (RC00139)

## Pathways
* Steroid hormone biosynthesis (map00140)
* Metabolic pathways (map01100)

## Enzymes
* 20alpha-hydroxysteroid dehydrogenase (EC 1.1.1.149)

## Orthologs
* 20alpha/3alpha-hydroxysteroid dehydrogenase / dihydrodiol dehydrogenase (AKR1C1, K00212): human AKR1C1
* 20alpha-hydroxysteroid dehydrogenase (K05295)

## Comment
* NADP+ (see R02209)
